Curated chemical-gene interactions, Comparative Toxicogenomics Database
Organism: Drosophila melanogaster

The compound results in decreased activity of protein:
- Ace, Zw (PMID 39510200)

Interactions in context:
- Rutin inhibits the reaction [the compound results in decreased activity of ACE protein] (PMID 39510200)
- Rutin inhibits the reaction [the compound results in decreased activity of G6PD protein] (PMID 39510200)

Effects on cell and tissue processes:
- Rutin inhibits the reaction [the compound results in decreased hatching] (PMID 39510200)
- the compound results in decreased hatching (PMID 39510200)
- Rutin inhibits the reaction [the compound results in increased lactoperoxidase activity], in Body Regions (PMID 39510200)
- the compound results in increased lactoperoxidase activity, in Body Regions (PMID 39510200)
- Rutin inhibits the reaction [the compound results in increased micronucleus organization], in Testis, Ovary (PMID 39510200)
- the compound results in increased micronucleus organization, in Testis, Ovary (PMID 39510200)
- Rutin inhibits the reaction [the compound results in increased negative regulation of oviposition] (PMID 39510200)
- the compound results in increased negative regulation of oviposition (PMID 39510200)
- Rutin inhibits the reaction [the compound results in increased positive regulation of apoptotic process], in Testis, Ovary (PMID 39510200)
- the compound results in increased positive regulation of apoptotic process, in Testis, Ovary (PMID 39510200)
- Rutin inhibits the reaction [the compound results in increased positive regulation of catalase activity], in Body Regions (PMID 39510200)
- the compound results in increased positive regulation of catalase activity, in Body Regions (PMID 39510200)
- Rutin inhibits the reaction [the compound results in increased positive regulation of glutathione biosynthetic process], in Body Regions (PMID 39510200)
- the compound results in increased positive regulation of glutathione biosynthetic process, in Body Regions (PMID 39510200)
- Rutin inhibits the reaction [the compound results in increased positive regulation of reactive oxygen species biosynthetic process], in Testis, Ovary (PMID 39510200)
- the compound results in increased positive regulation of reactive oxygen species biosynthetic process, in Testis, Ovary (PMID 39510200)
- Rutin inhibits the reaction [the compound results in increased positive regulation of superoxide dismutase activity], in Body Regions (PMID 39510200)
- the compound results in increased positive regulation of superoxide dismutase activity, in Body Regions (PMID 39510200)
- the compound results in increased proboscis extension reflex, in Animal Structures (PMID 29445768)
- Rutin inhibits the reaction [the compound results in decreased sex comb development] (PMID 39510200)
- the compound results in decreased sex comb development (PMID 39510200)

Compound: Sucrose (MeSH D013395)
